# (13S,14R)-1,13-dihydroxy-N-methylcandine 13-O-acetyltransferase
KEGG ortholog K22095
Symbol: AT1
EC: 2.3.1.285

[Reactions catalysed]
* (13S,14R)-1,13-Dihydroxy-cis-N-methylcanadine + Acetyl-CoA <=> (13S,14R)-13-O-Acetyl-1-hydroxy-cis-N-methylcanadine + CoA (R11689)

[Pathways]
* Isoquinoline alkaloid biosynthesis (map00950)
* Metabolic pathways (map01100)
* Biosynthesis of secondary metabolites (map01110)

[Modules]
* Noscapine biosynthesis, (S)-reticuline => noscapine (M00946)

[Functional classification]
* Enzymes > 2. Transferases > 2.3  Acyltransferases > 2.3.1  Transferring groups other than aminoacyl groups > 2.3.1.285  (13S,14R)-1,13-dihydroxy-N-methylcanadine 13-O-acetyltransferase

[References]
* Winzer T et al. A Papaver somniferum 10-gene cluster for synthesis of the anticancer alkaloid noscapine. Science 336:1704-8 (2012) doi:10.1126/science.1220757
* Dang TT et al. Acetylation serves as a protective group in noscapine biosynthesis in opium poppy. Nat Chem Biol 11:104-6 (2015) doi:10.1038/nchembio.1717
